Organism: Homo sapiens

Regulation collected from pathway and interaction resources:
E2F4 (Transcription factor E2F4) regulates transcription of [this gene product] [HTRIdb; PMID 17531812]

Intercellular roles and location: intracellular

Target: ZNF561
Identifier: Q8N587
Protein name: Zinc finger protein 561